N-(2-aminoethyl)-4-(5-(4-tolyl)-3-(trifluoromethyl)-1H-pyrazol-1-yl)benzenesulfonamide
Homo sapiens, Comparative Toxicogenomics Database, MeSH C504153

N-(2-aminoethyl)-4-(5-(4-tolyl)-3-(trifluoromethyl)-1H-pyrazol-1-yl)benzenesulfonamide results in increased activity of protein:
- CASP3 (PMID 15870389)

Effects on cell and tissue processes:
- N-(2-aminoethyl)-4-(5-(4-tolyl)-3-(trifluoromethyl)-1H-pyrazol-1-yl)benzenesulfonamide results in increased apoptotic DNA fragmentation, in Synovial Membrane, Fibroblasts, Cells, Cultured (PMID 15870389)
- N-(2-aminoethyl)-4-(5-(4-tolyl)-3-(trifluoromethyl)-1H-pyrazol-1-yl)benzenesulfonamide results in increased apoptotic process, in Synovial Membrane, Fibroblasts, Cells, Cultured (PMID 15870389)
- N-(2-aminoethyl)-4-(5-(4-tolyl)-3-(trifluoromethyl)-1H-pyrazol-1-yl)benzenesulfonamide results in decreased cell population proliferation, in Synovial Membrane, Fibroblasts, Cells, Cultured (PMID 15870389)
